Text mining of the figure suggests these Homo sapiens genes: LPA, GAPDH, PC, LOX, HPR, MYC, GLS, ACY1, NPR1

Caption: Comprehensive schematic of PLD–PA involvement in lipid metabolism and signalling and impact on SA biosynthesis and signalling in plant defence. In the chloroplast, many enzymes such as stearoyl acyl carrier protein desaturase (SSI2) are involved in the biosynthesis of C16:0 to 18:1 fatty acids. Many plastidic enzymes such as allene oxide synthase (AOS), α-dioxygenase (α-DOX), ENHANCED DISEASE SUSCEPTIBILITY1 (EDS1), fatty acid hydroxylase (FAH), hydroperoxide lyase (HPL), hydroperoxide reductase (HPR), lipoxygenase (LOX), and peroxygenase (POX) are involved in the biosynthesis of oxylipins including jasmonic acid (JA) and azelaic acid from oxidation of polyunsaturated fatty acids. JA is also generated from the action of phospholipase A (PLA) hydrolysis of plastidic membrane galactolipids such as monogalactosyldiacylglycerol (MGDG), digalactosyldiacylglycerol (DGDG), and phosphatidylglycerol (PG). JA and other oxylipins could activate induced system resistance (ISR) through CORONATINE INSENSITIVE 1 (COI1) receptor, SCFCOI1/JAZ/MYC complex signal transduction. Plastidic synthesis of salicylic acid (SA) through shikimate pathway is transported into the cytosol, where SA activates NPR1 to trigger NPR1 translocation into the nucleus to activate systemic acquired resistance (SAR). The fatty acid desaturases (FADs) such as FAD6 and FAD7/FAD8 modifying the fatty acyl chains (18:1 to 18:2 and 18:3) of galactolipids (GLs) also affect plant disease resistance by modifying JA- and SA-dependent or independent signalling pathways. The prokaryotic pathway of glycerolipid biosynthesis in the plastid is through acylation of glycerol-3-phosphate (G3P) by G3P acyltransferase (ATS1) to give lysophosphatidic acid (LPA), PA, MGDG and DGDG. G3P can be transported into the chloroplast and the endoplasmic reticulum (ER) from the cytosol. The cytosolic G3P synthesis by glycerokinase (GK), glycerol-3-phosphate dehydrogenase (SFD1), and glyceraldehyde 3-phosphate dehydrogenase (GAPDH) is also implicated in plant responses to pathogen attack. GAPDH is one of the targets of phospholipase D (PLDδ) and PA. PLA, PLD, or phospholipase C (PLC)/diglycerol kinase (DGK) could hydrolyse the oxidized acyl chain- or oxylipin-containing glycerolipids to release JA/oxylipins, which could induce JA-dependent defence signalling and responses. The fatty acyl CoAs synthesized in the plastid are transported out to form a cytosolic pool, supplying precursors for biosynthesis of neutral lipids and phospholipids in the ER. As the important precursors, PAs are involved in biosynthesis and turnover of phospholipids and the neutral lipids diacylglycerol (DAG) and triacylglycerol (TAG). PA synthesis and metabolism through lysophosphatidic acid acyltransferase (PLAAT), phosphatidic acid phosphatase (PAP), ATS1, PLD, PLC, and DGK also affect plant defence. PA from the ER can also be transported into the plastid through trigalactosyldiacylglycerols (TGDs) and the TGD4 transport complex to provide precursors for biosynthesis of chloroplastic glycerolipids. PA can affect JA biosynthesis in multiple ways. SA biosynthesis from the shikimate pathways may interact with JA and PA signalling by an unknown mechanism.
Paper: Phospholipase D and phosphatidic acid in plant defence response: from protein–protein and lipid–protein interactions to hormone signalling. Jian Zhao. J Exp Bot. 2015 Apr;66(7):1721-1736. PMC4669553, Fig. 3
Pathway figure: PLD–PA involvement in lipid metabolism and signalling and impact on SA biosynthesis and signalling in plant defence
